ND3 (NADH dehydrogenase, subunit 3 (complex I))
Signalling relations curated in SPIKE. Organism: Homo sapiens.

Member of: HP subcomplex (complex)